MetaCyc pathway: sucrose biosynthesis II

14 reactions in ModelSEED biochemistry, ordered through shared intermediates.

1. rxn00216 | ATP:D-glucose 6-phosphotransferase | ATP + D-Glucose <=> ADP + H+ + D-glucose-6-phosphate | EC 2.7.1.1, 2.7.1.2; dG'0 -3.3 +/- 0.3 kcal/mol (openTECR)
2. rxn33838 | Glucose 6 Phosphate Isomerase | D-glucose-6-phosphate <=> beta-D-Fructose 6-phosphate | EC 5.3.1.9; dG'0 0.7 +/- 0.3 kcal/mol (openTECR)
3. rxn15062 | UDP-glucose:D-fructose-6-phosphate 2-alpha-D-glucosyltransferase | UDP-glucose + beta-D-Fructose 6-phosphate <=> UDP + H+ + 6-Phosphosucrose | EC 2.4.1.14; dG'0 1.1 +/- 0.7 kcal/mol (eQuilibrator)
4. rxn00578 | sucrose-6F-phosphate phosphohydrolase | H2O + 6-Phosphosucrose => Phosphate + Sucrose | EC 3.1.3.24; dG'0 -3.3 +/- 1.5 kcal/mol (dGPredictor)
5. rxn01169 | ATP:beta-D-glucose 6-phosphotransferase | ATP + beta-D-Glucose <=> ADP + H+ + beta-D-Glucose 6-phosphate | EC 2.7.1.1, 2.7.1.2; dG'0 -3.3 +/- 0.3 kcal/mol (openTECR)
6. rxn02380 | beta-D-Glucose 6-phosphate ketol-isomerase | beta-D-Glucose 6-phosphate <=> D-fructose-6-phosphate | EC 5.3.1.9; dG'0 0.7 +/- 0.3 kcal/mol (openTECR)
7. rxn06049 | 1,4-alpha-D-Glucan:orthophosphate alpha-D-glucosyltransferase | Phosphate => Glucose-1-phosphate | EC 2.4.1.1, 2.4.1.30, 2.4.1.333, 2.4.1.97; dG'0 -63.3 +/- 1.5 kcal/mol (dGPredictor)
8. rxn00213 | UTP:alpha-D-glucose-1-phosphate uridylyltransferase | UTP + H+ + Glucose-1-phosphate <=> PPi + UDP-glucose | EC 2.7.7.9; dG'0 0.7 +/- 0.4 kcal/mol (openTECR)
9. rxn42841 | unnamed reaction | D-Glucose => Maltose | dG'0 -63.5 +/- 1.7 kcal/mol (dGPredictor)
10. rxn00704 | alpha-D-Glucose 1-phosphate 1,6-phosphomutase | Glucose-1-phosphate <=> D-glucose-6-phosphate | EC 5.4.2.2, 5.4.2.5; dG'0 -1.7 +/- 0.6 kcal/mol (openTECR)
11. rxn19777 | UDPG pyrophosphorylase | UTP + H+ + Glucose-1-phosphate <=> PPi + UDP-GLUCOSE | EC 2.7.7.9; dG'0 0.7 +/- 0.4 kcal/mol (openTECR)
12. rxn27254 | uridine diphosphoglucose-fructose phosphate glucosyltransferase | beta-D-Fructose 6-phosphate + UDP-GLUCOSE <=> UDP + H+ + 6-Phosphosucrose | EC 2.4.1.14; dG'0 0.5 +/- 0.5 kcal/mol (eQuilibrator)
13. rxn20522 | glucose-6-phosphate isomerase | beta-D-Glucose 6-phosphate <=> beta-D-Fructose 6-phosphate | EC 5.3.1.9; dG'0 0.7 +/- 0.3 kcal/mol (openTECR)
14. rxn20583 | phosphoglucose mutase | Glucose-1-phosphate <=> alpha-D-Glucose 6-phosphate | EC 5.4.2.2; dG'0 -1.7 +/- 0.6 kcal/mol (openTECR)

Classes: Sucrose Biosynthesis; Sugar Biosynthesis; Carbohydrate Biosynthesis

Contains: D-sorbitol biosynthesis I; sucrose biosynthesis III; UDP-α-D-glucose biosynthesis I